MNXR187414: reaction in the MetaNetX namespace

Reaction: PROT-CYS (MNXM680837) + O2 (MNXM735438) + PEPTIDE-TRYPTOPHAN (MNXM738633) = CTQ (MNXM735002)
Not balanced or not checked.
Compounds:
- PROT-CYS (MNXM680837; seedM:cpd27814), C3H5NOS*2, charge 0, SMILES [*][NH2+][C@@H](C[S-])C([*])=O
- O2 (MNXM735438; chebi:15379), O2, charge 0, SMILES O=O
- PEPTIDE-TRYPTOPHAN (MNXM738633; seedM:cpd27781), C11H11N2O*2, charge 1, SMILES [*][NH2+][C@@H](CC1=CNC2=CC=CC=C12)C([*])=O
- CTQ (MNXM735002; seedM:cpd23442), C14H13N3O4S*4, charge 2, SMILES [*][NH2+][C@@H](CSC1=CC(=O)C(=O)C2=C1C(C[C@H]([NH2+][*])C([*])=O)=CN2)C([*])=O

The same reaction in each source database:
- ModelSEED rxn47391: O2 + PEPTIDE-TRYPTOPHAN + PROT-CYS = 4 H+ + CTQ
